The effect of P
Pseudomonas aeruginosa Induced Host Epithelial Cell Mitochondrial Dysfunction. Nicholas M. Maurice, et al. Sci Rep. 2019;9:11929. PMC6695387, F9

Schematic of the effect of P. aeruginosa QS molecules on lung epithelial host response. (A) QS molecules disrupt mitochondrial bioenergetics, attenuate cellular respiration, induce ROS generation and the apoptosis pathway, repress the PGC-1α-TFAM mitochondrial biogenesis pathway, and trigger loss of barrier integrity. (B) Therapy targeting activation of the PGC-1α pathway via genetic or pharmacologic approaches, partially rescues the impairments in mitochondrial respiration, mitochondrial biogenesis, and barrier integrity.
